CASK mutation
KEGG variant 8573v1, Homo sapiens
Type: Loss of function
Gene: CASK  calcium/calmodulin dependent serine protein kinase

## Variations
* mutations; OmimVar: 300172

## Networks
* IgSF CAM signaling (nt06546)

## Diseases
* FG syndrome (H00894)
* MICPCH syndrome (H01921)

## References
* Piluso G et al. A missense mutation in CASK causes FG syndrome in an Italian family. Am J Hum Genet 84:162-77 (2009) doi:10.1016/j.ajhg.2008.12.018
* Najm J et al. Mutations of CASK cause an X-linked brain malformation phenotype with microcephaly and hypoplasia of the brainstem and cerebellum. Nat Genet 40:1065-7 (2008) doi:10.1038/ng.194
